trimethyl phosphate
Homo sapiens, Comparative Toxicogenomics Database, MeSH C003715

Trimethyl phosphate binds to gene:
- TP53 (PMID 25510514)
